Bradykinin B1 receptor (UniProt Q3SAL2, BMDBP02685)

Organism: Bos taurus
Type: enzyme
General function: Involved in bradykinin receptor activity

Associated metabolites:
Bradykinin